iAB_RBC_283: Ascorbate and Aldarate Metabolism
Organism: Homo sapiens
1 reaction.

- Dehydroascorbate + 2 Reduced glutathione => L-Ascorbate + Oxidized glutathione in the cytosol. Glutathione dehydrogenase (dehydroascorbate reductase) (EC 1.8.5.1), no gene assigned.